Reaction: trimethylamine (MNXM1094294) [side 1] = trimethylamine (MNXM1094294) [side 2]
Mass and charge balanced. Transport between compartments.
Compounds:
- trimethylamine (MNXM1094294; chebi:58389), C3H10N, charge 1, SMILES C[NH+](C)C

The same reaction in each source database:
- BiGG: Trimethylamine [model boundary] = Trimethylamine [extracellular]
- BiGG: Trimethylamine [cytosol] = Trimethylamine [extracellular]
- BiGG: Trimethylamine [periplasm] = Trimethylamine [extracellular]
- ModelSEED: (CH3)3N [inside] = (CH3)3N [outside]
- VMH: trimethylamine [extracellular] => trimethylamine [periplasm]

Names: Trimethylamine exchange; EX tmam; Trimethylamine transport via diffusion (extracellular to periplasm); TMAtex; Trimethylamine transport via diffusion

Source identifiers: BiGG EX_tma_e, BiGG EX_tmam_e, BiGG TMAMt, BiGG TMAtex, ModelSEED rxn09318, VMH TMAtex
MetaNetX MNXR104884
